MYOZ2: innate immunity interactions
Curated in InnateDB. Organism: Homo sapiens.

- MYOZ2 interacts with ACTN1 (physical association). two hybrid, PMID 25416956
- MYOZ2 interacts with ACTN2 (physical association). two hybrid, PMID 25416956
- MYOZ2 interacts with ACTN4 (physical association). two hybrid, PMID 25416956